# Ibuproxam (INN)
KEGG drug D07268
Also called: Ibudros (TN)

[Properties]
- Formula: C13H19NO2
- Exact mass: 221.1416
- Mol weight: 221.30

[Efficacy]
- Analgesic, Anti-inflammatory, COX inhibitor

[Targets]
- PTGS1 (COX1)
- PTGS2 (COX2)

[Pathways of the targets]
- Arachidonic acid metabolism (hsa00590)

[Class]
- Anti-inflammatory
- DG01504  Nonsteroidal anti-inflammatory drug (NSAID)
- DG01908  Anti-inflammatory drug, propionic acid derivative

[Classification]
- Anatomical Therapeutic Chemical (ATC) classification > M MUSCULO-SKELETAL SYSTEM > M01 ANTIINFLAMMATORY AND ANTIRHEUMATIC PRODUCTS > M01A ANTIINFLAMMATORY AND ANTIRHEUMATIC PRODUCTS, NON-STEROIDS > M01AE Propionic acid derivatives > M01AE13 Ibuproxam
- Drug groups > Anti-inflammatory > DG01504  Nonsteroidal anti-inflammatory drug (NSAID) > DG01908  Anti-inflammatory drug, propionic acid derivative
- Target-based classification of drugs > Enzymes > Oxidoreductases (EC1) > Prostaglandin synthase > PTGS1 (COX1)
- Target-based classification of drugs > Enzymes > Oxidoreductases (EC1) > Prostaglandin synthase > PTGS2 (COX2)

[Comment]
- Propionic acid derivative
- ATC code: M01AE13

[Cross-references]
- CAS: 53648-05-8
- PubChem: 51091606
- ChEBI: 76160
- LigandBox: D07268
- NIKKAJI: J10.884G
